Pathway figure: Heterogeneity of classical EVs [13]
Paper: Large extracellular vesicles and blebbisomes in cancer: emerging and translational opportunities highlights. Xin Zhang, et al. Cell Commun Signal. 2026;24(NA). PMC12905855, F1

Caption: Heterogeneity of classical EVs [13]. The dotted lines indicate the boundaries separating the different categories of EVs based on their size. Large EVs (> 200 nm) are shown on the left, while small EVs (< 200 nm) are shown on the right. Exosomes: Derived from the fusion of MVBs with the plasma membrane. MVs: Formed by the direct outward budding of the plasma membrane. LOs: Released by tumor cells and enriched in various tumor-associated components. EV-like structures of viral origin: Clusters of MVB-like vesicles released in a single step by tumor cells. Apoptotic bodies: Generated during programmed cell death. Migrasomes: Released from the trailing edge of migrating cells. Ciliary ectosomes and secreted midbody remnants: Derived from specific organelles. Virus budding and membrane-cloaked viruses: Illustrate the crosstalk between viral and EV biogenesis pathways. Autophagosome–amphisome–MVB fusion process: Links autophagy with EV generation. ENDS: Elongated membrane-derived structures. LAND-Vs: Vesicles possessing intact lipid bilayers but lacking mitochondria or DNA. Iccosomes: “Beaded dendrite” structures released by follicular dendritic cells (FDCs). mitoEVs: Produced through mitochondrial budding and released into the extracellular space
